Kinetic measurements of one enzymatic reaction
Homo sapiens: vitamin D 25-hydroxylase (EC 1.14.14.24), CYP2R1 (Q6VVX0). Source: Metabolism of vitamin D by human microsomal CYP2R1 (PMID 15465040).
  - forward direction; tissue lung; recombinant; pH 7.4, 37 °C; concentration(unknown compound) 3e-08 M, Km(Vitamin D3) 4.5e-07 ± 1.6e-07 M, concentration(Vitamin D3) 0 to 1e-05 M, kcat 0.01617 ± 0.0008333 s^-1, concentration(NADPH) 0.0005 M, kcat/Km(Vitamin D3) 3.6e+04 M^-1 s^-1
Homo sapiens: cholestanetriol 26-monooxygenase (EC 1.14.15.15).
  - forward direction; recombinant; pH 7.4, 37 °C; kcat 0.008 s^-1, Km(Vitamin D3) 4.4e-06 M, concentration(Vitamin D3) 2.5e-06 to 5e-05 M, concentration(NADPH) 0.00025 M, concentration(unknown compound) 2.5e-07 M
Pseudonocardia autotrophica: cholestanetriol 26-monooxygenase (EC 1.14.15.15), vdh (C4B644). Source: Purification, characterization, and directed evolution study of a vitamin D3 hydroxylase from Pseudonocardia autotrophica (PMID 19450562).
  - forward direction; rate law Michaelis-Menten; recombinant; pH 7.5, 30 °C; Vmax 0.00487 ± 0.0003517 mol s^-1 mol^-1, concentration(Vitamin D3) 5e-07 to 0.0001 M, concentration(unknown compound) 5e-07 M, Km(Vitamin D3) 1.35e-05 ± 3.7e-06 M, concentration(NADPH) 0.002 M
  - forward direction; rate law Michaelis-Menten; recombinant; pH 7.5, 30 °C; Km(Vitamin D3) 1.3e-05 ± 3.3e-06 M, concentration(unknown compound) 5e-07 M, Vmax 0.05555 mol s^-1 mol^-1, concentration(NADPH) 0.002 M, concentration(Vitamin D3) 5e-07 to 0.0001 M
  - forward direction

Reaction: H+ + NADPH + O2 + Vitamin D3 <-> H2O + NADP+ + Calcidiol (SABIO-RK)